11-methyl-3-hydroxy-dodecanoyl-ACP (cpd11534) in ModelSEED biochemistry

formula C24H45N2O9PRS, charge -1, mass 569.0

Formed in:
- NADPH + H+ + 11-methyl-3-oxo-dodecanoyl-ACP <=> NADP + 11-methyl-3-hydroxy-dodecanoyl-ACP (rxn05397, EC 1.1.1.0)
Consumed in:
- 11-methyl-3-hydroxy-dodecanoyl-ACP <=> H2O + 11-methyl-trans-dodec-2-enoyl-ACP (rxn05398, EC 4.2.1.0)